CellML model: A Mathematical Model for Chronic Myelogenous Leukemia and T Cell Interaction

Publication: PMID 15038986

This model runs in COR and open cell with no errors. It recreates figures 6, 7 and 8 using the parameter values specified in the paper.
ABSTRACT: In this paper, we propose and analyse a mathematical model for chronic myelogenous leukemia (CML), a cancer of the blood. We model the interaction between naive T cells, effector T cells, and CML cancer cells in the body, using a system of ordinary differential equations which gives rates of change of the three cell populations. One of the difficulties in modeling CML is the scarcity of experimental data which can be used to estimate parameters values. To compensate for the resulting uncertainties, we use Latin hypercube sampling (LHS) on large ranges of possible parameter values in our analysis. A major goal of this work is the determination of parameters which play a critical role in remission or clearance of the cancer in the model. Our analysis examines 12 parameters, and identifies two of these, the growth and death rates of CML, as critical to the outcome of the system. Our results indicate that the most promising research avenues for treatments of CML should be those that affect these two significant parameters (CML growth and death rates), while altering the other parameters should have little effect on the outcome.
The complete original paper reference is cited below:
A mathematical model for chronic myelogenous leukemia (CML) and T cell interaction, Helen Moore and Natasha K. Li, 2004, Journal of Theoretical Biology, 11, 369-391. PubMed ID: 15038986

Component Tn
  values: Tn = 1510 cells per microlitre, sn = 0.073 flux, dn = 0.04 first order rate constant
  d(Tn)/dtime = sn - (dn * Tn + kn * Tn * C / (C + eta))
Component Te
  values: Te = 20 cells per microlitre, alpha_n = 0.41, alpha_e = 0.2 first order rate constant, de = 0.06 first order rate constant, gamma_e = 0.005 microlitre per cells day
  d(Te)/dtime = alpha_n * kn * Tn * C / (C + eta) + alpha_e * Te * C / (C + eta) - (de * Te + gamma_e * C * Te)
Component C
  values: C = 10000 cells per microlitre, Cmax = 300000 cells per microlitre, rc = 0.03 first order rate constant, dc = 0.2 first order rate constant, gamma_c = 0.005 microlitre per cells day
  d(C)/dtime = rc * C * ln(Cmax / C) - (dc * C + gamma_c * C * Te)
Component model_parameters
  values: kn = 0.001 first order rate constant, eta = 100 cells per microlitre